# FecR (fecR, PA3900)

Organism: Pseudomonas aeruginosa PAO1
Specific function: sigma factor antagonist activity

## Gene Ontology
Function: sigma factor antagonist activity